Arginine and proline metabolism in Gloeocapsopsis dulcis
Subsystem of Moore2023 - Gloeocapsopsis dulcis model  (BioModels MODEL2303050001), a genome-scale metabolic model of Gloeocapsopsis dulcis. It holds 29 reactions.
The model assigns no subsystems; reactions are grouped by the KEGG pathway of their KEGG reaction, so a group may be only a fragment of its pathway.

1. 4-aminobutanal:NAD+ 1-oxidoreductase, EC 1.2.1.3, 1.2.1.-, 1.2.1.19
   H2O + NAD + 4-Aminobutanal → NADH + 2 H+ + GABA  (cytosol)

2. L-Proline:NAD+ 5-oxidoreductase, EC 1.5.1.2
   NAD + L-Proline ⇌ NADH + 2 H+ + 1-Pyrroline-5-carboxylate  (cytosol)

3. Proline dehydrogenase, EC 1.5.99.8
   FAD + L-Proline ⇌ FADH2 + 1-Pyrroline-5-carboxylate  (cytosol)

4. (S)-1-pyrroline-5-carboxylate:NADP+ oxidoreductase, EC 1.5.1.12
   2 H2O + NADP + 1-Pyrroline-5-carboxylate ⇌ NADPH + L-Glutamate + H+  (cytosol)

5. N2-Acetyl-L-ornithine:2-oxoglutarate aminotransferase, EC 2.6.1.11
   2-Oxoglutarate + N-Acetylornithine ⇌ L-Glutamate + 2-Acetamido-5-oxopentanoate  (cytosol)

6. L-Glutamate:ammonia ligase (ADP-forming), EC 6.3.1.2
   ATP + NH3 + L-Glutamate → ADP + Phosphate + L-Glutamine + H+  (cytosol)

7. L-Glutamine amidohydrolase, EC 3.5.1.2, 3.5.1.38, 6.3.5.5, 6.3.5.4
   H2O + L-Glutamine → NH3 + L-Glutamate  (cytosol)

8. N2-Acetyl-L-ornithine:L-glutamate N-acetyltransferase, EC 2.3.1.35
   L-Glutamate + N-Acetylornithine ⇌ Ornithine + N-Acetyl-L-glutamate  (cytosol)

9. Carbamoyl-phosphate:L-ornithine carbamoyltransferase, EC 2.1.3.3
   Ornithine + Carbamoylphosphate → Phosphate + H+ + Citrulline  (cytosol)

10. L-Citrulline:L-aspartate ligase (AMP-forming), EC 6.3.4.5
   ATP + L-Aspartate + Citrulline → PPi + AMP + 2 H+ + L-Argininosuccinate  (cytosol)

11. 2-(Nomega-L-arginino)succinate arginine-lyase (fumarate-forming), EC 4.3.2.1
   L-Argininosuccinate ⇌ L-Arginine + Fumarate  (cytosol)

12. L-arginine carboxy-lyase (agmatine-forming), EC 4.1.1.19
   L-Arginine + H+ → CO2 + Agmatine  (cytosol)

13. Agmatine amidinohydrolase, EC 3.5.3.11
   H2O + Agmatine → Urea + Putrescine  (cytosol)

14. Urea amidohydrolase, EC 3.5.1.5
   H2O + 2 H+ + Urea → CO2 + 2 NH3  (cytosol)

15. carboxyspermidine:NADP+ oxidoreductase, EC 1.5.1.-, 1.5.1.43
   NADPH + L-Aspartate4-semialdehyde + Putrescine + H+ → NADP + (2S)-2-amino-5-[(3-aminopropyl)amino]pentanoate + H2O  (cytosol)

16. carboxyspermidine carboxy-lyase (spermidine-forming), EC 4.1.1.96, 4.1.1.-
   H+ + (2S)-2-amino-5-[(3-aminopropyl)amino]pentanoate → Spermidine + CO2  (cytosol)

17. ATP:N-acetyl-L-glutamate 5-phosphotransferase, EC 2.7.2.8
   ATP + N-Acetyl-L-glutamate ⇌ ADP + n-acetylglutamyl-phosphate  (cytosol)

18. N-acetyl-L-glutamate-5-semialdehyde:NADP+ 5-oxidoreductase (phosphrylating), EC 1.2.1.38
   NADPH + H+ + n-acetylglutamyl-phosphate → NADP + Phosphate + 2-Acetamido-5-oxopentanoate  (cytosol)

19. L-Glutamate:NADP+ oxidoreductase (deaminating), EC 1.4.1.4, 1.4.1.3
   H2O + NADP + L-Glutamate → NADPH + NH3 + 2-Oxoglutarate + H+  (cytosol)

20. L-Glutamate:NAD+ oxidoreductase (deaminating), EC 1.4.1.4, 1.4.1.2, 1.4.1.3
   H2O + NAD + L-Glutamate ⇌ NADH + NH3 + 2-Oxoglutarate + H+  (cytosol)

21. Acetyl-CoA:L-glutamate N-acetyltransferase, EC 2.3.1.1
   Acetyl-CoA + L-Glutamate → CoA + H+ + N-Acetyl-L-glutamate  (cytosol)

22. ATP:L-glutamate 5-phosphotransferase, EC 2.7.2.11
   ATP + L-Glutamate → ADP + L-Glutamyl 5-phosphate  (cytosol)

23. L-glutamate-5-semialdehyde:NADP+ 5-oxidoreductase (phosphorylating), EC 1.2.1.41
   NADPH + H+ + L-Glutamyl 5-phosphate → NADP + Phosphate + L-Glutamate5-semialdehyde  (cytosol)

24. L-glutamate 5-semialdehyde dehydratase (spontaneous)
   L-Glutamate5-semialdehyde → H2O + H+ + 1-Pyrroline-5-carboxylate  (cytosol)

25. L-Proline:NADP+ 5-oxidoreductase, EC 1.5.1.2
   NADP + L-Proline ⇌ NADPH + 2 H+ + 1-Pyrroline-5-carboxylate  (cytosol)

26. L-Glutamate 5-semialdehyde:NAD+ oxidoreductase, EC 1.5.1.12, 1.2.1.88
   H2O + NAD + L-Glutamate5-semialdehyde → NADH + L-Glutamate + 2 H+  (cytosol)

27. Creatinine iminohydrolase, EC 3.5.4.21, 3.5.4.1
   H2O + H+ + Creatinine ⇌ NH3 + N-Methylhydantoin  (cytosol)

28. 4-Aminobutyraldehyde:NAD+ oxidoreductase, EC 1.2.1.3
   H2O + NADP + 4-Aminobutanal → NADPH + 2 H+ + GABA  (cytosol)

29. Carbon-dioxide:ammonia ligase (ADP-forming,carbamate-phosphorylating), EC 6.3.4.16
   H2O + 2 ATP + CO2 + NH3 → 2 ADP + Phosphate + 3 H+ + Carbamoylphosphate  (cytosol)